Automatic matches of the figure's words to Homo sapiens gene names (unchecked): SLC2A1, VEGFC, PGF, HIF1A, IDH1, VEGFD, VEGFB, VEGFA

Caption: Summarization of the role of IDH1 mutants and 2-HG signaling in cellular pathway. IDH1 mutants inhibit its normal catalytic activity and acquire the ability to convert α-ketoglutarate (α-KG) to 2-hydroxyglutarate (2-HG). 2-HG competitively inhibited multiple α-KG-dependent enzymes, including prolylhydroxylases (PHD) and histone demethylases.
Paper: IDH1 p.R132 mutations may not be actively involved in the carcinogenesis of hepatocellular carcinoma. Jun Lu, et al. Med Sci Monit. 2014;20:247-254. PMC3930585, F2
Pathway figure: Summarization of the role of IDH1 mutants and 2-HG signaling in cellular pathway
